MNXR170340: (-)-kolavenyl-diphosphate lyase (ring-opening)

Reaction: (2E,6E,10E)-geranylgeranyl diphosphate = (-)-kolavenyl diphosphate
Mass and charge balanced.
EC numbers: 5.5.1.28 ((-)-kolavenyl diphosphate synthase)

The same reaction in each source database:
- KEGG R11869 ((-)-kolavenyl-diphosphate lyase (ring-opening)): Geranylgeranyl diphosphate <=> (-)-Kolavenyl diphosphate
- MetaCyc RXN-18893: geranylgeranyl diphosphate => (-)-kolavenyl diphosphate
- Rhea 54684: (2E,6E,10E)-geranylgeranyl diphosphate = (-)-kolavenyl diphosphate
- ModelSEED rxn44295: Geranylgeranyl diphosphate = (-)-kolavenyl diphosphate
